tangeretin
Mus musculus, Comparative Toxicogenomics Database, MeSH C059006

Tangeretin metabolite results in decreased expression of protein:
- Dnmt1, Dnmt3a, Dnmt3b, Hdac1, Hdac2, Hdac3, Hdac4, Hdac8 (PMID 37517432)

Tangeretin results in decreased expression of protein:
- Dnmt1, Dnmt3a, Dnmt3b, Hdac1, Hdac2, Hdac3, Hdac4, Hdac8 (PMID 37517432)

Tangeretin metabolite results in increased expression of mRNA:
- Hmox1, Nfe2l2, Nqo1, Ugt1a1 (PMID 37517432)

Tangeretin metabolite results in increased expression of protein:
- Hmox1, Nfe2l2, Nqo1, Ugt1a1 (PMID 37517432)

Tangeretin results in increased expression of mRNA:
- Hmox1, Nfe2l2, Nqo1, Ugt1a1 (PMID 37517432)

Tangeretin results in increased expression of protein:
- Hmox1, Nfe2l2, Nqo1, Ugt1a1 (PMID 37517432)

Tangeretin metabolite results in decreased methylation of promoter:
- Nfe2l2 (PMID 37517432)

Tangeretin results in decreased methylation of promoter:
- Nfe2l2 (PMID 37517432)

Effects on cell and tissue processes:
- tangeretin inhibits the reaction [Acetaminophen results in increased positive regulation of reactive oxygen species biosynthetic process], in Liver, Hepatocytes, Cell Line (PMID 37517432)
- tangeretin metabolite inhibits the reaction [Acetaminophen results in increased positive regulation of reactive oxygen species biosynthetic process], in Liver, Hepatocytes, Cell Line (PMID 37517432)
